Curated chemical-gene interactions, Comparative Toxicogenomics Database
Organism: Homo sapiens

Effects on cell and tissue processes:
- the compound inhibits the reaction [Niclosamide results in increased positive regulation of phosphatidylserine exposure on apoptotic cell surface], in HCT116 Cells (PMID 30258081)
- the compound inhibits the reaction [Niclosamide results in increased positive regulation of release of cytochrome c from mitochondria], in HCT116 Cells (PMID 30258081)

Compound: N-(-4-(N-(biphenyl-2-ylmethyl)-N-2-methylpropylamino)- 1-(2-(2,4-difluorobenzoyl)benzoyl)pyrrolidin- 2-yl)methyl-3-(4-(2,4-dioxothiazolidin-5-ylidenemethyl) phenyl)acrylamide (MeSH C529994)
